Organisms with evidence: Arabidopsis thaliana
Source: PlantCyc 17.0

Reaction steps:
1. chorismate + L-glutamine => H+ + anthranilate + L-glutamate + pyruvate (EC 4.1.3.27)
   enzyme: anthranilate synthase [Arabidopsis thaliana], encoded by AT5G57890; evidence: PMID 8400875, 7972519, 1392592. Note: This is the anthranilate synthase beta subunit 2, ASB2. Plant anthranilate synthase, like those in microbes, appears to be composed of alpha and beta subunits. The Arabidopsis genome has at least two functional AS alpha subunit genes, ASA1 and ASA2. Recombinant ASA1 was shown to be feedback inhibited by tryptophan. No experimental data on whether ASA2 is feedback inhibited. It is noteworthy that naturally occurring feedback-insensitive AS alpha subunit has been reported in a few plants. ASA1 gene is highly expressed, in a tissue-specific manner, whereas ASA2 is only expressed at a basal level through out the plant. The Arabidopsis genome has at least three genes encoding the AS beta subunit. Two of them are expressed. The ASB1 and ASB2 genes were shown functionally active by complementation of an E. coli mutant. Transcriptions of the ASA1 and ASB1 genes were shown coordinately regulated in response to pathogen infection.
   enzyme: anthranilate synthase [Arabidopsis thaliana], encoded by AT5G05730; located in plastid; evidence: PMID 7972519, 1392592, 8400875. Note: This is the anthranilate synthase alpha subunit 1, ASA1. Plant anthranilate synthase, like those in microbes, appears to be composed of alpha and beta subunits. The Arabidopsis genome has at least two functional AS alpha subunit genes, ASA1 and ASA2. Recombinant ASA1 was shown to be feedback inhibited by tryptophan. No experimental data on whether ASA2 is feedback inhibited. It is noteworthy that naturally occurring feedback-insensitive AS alpha subunit has been reported in a few plants. ASA1 gene is highly expressed, in a tissue-specific manner, whereas ASA2 is only expressed at a basal level through out the plant. The Arabidopsis genome has at least three genes encoding the AS beta subunit. Two of them are expressed. The ASB1 and ASB2 genes were shown functionally active by complementation of an E. coli mutant. Transcriptions of the ASA1 and ASB1 genes were shown coordinately regulated in response to pathogen infection.
   enzyme: α1 anthranilate synthase [Ruta graveolens], encoded by AANTSYNA; evidence: PMID 7757119. Note: A cDNA clone was isolated from the common rue and shown to encode the functional anthranilate synthase alpha 1 enzyme by complementation in E.coli deletion mutants, defective for anthranilate synthase. Its transcription corresponds to elicitor induced alkaloid accumulation.
   enzyme: anthranilate synthase [Arabidopsis thaliana], encoded by AT1G25220; evidence: PMID 8400875, 7972519, 1392592. Note: This is the anthranilate synthase beta subunit 1, ASB1. Plant anthranilate synthase, like those in microbes, appears to be composed of alpha and beta subunits. The Arabidopsis genome has at least two functional AS alpha subunit genes, ASA1 and ASA2. Recombinant ASA1 was shown to be feedback inhibited by tryptophan. No experimental data on whether ASA2 is feedback inhibited. It is noteworthy that naturally occurring feedback-insensitive AS alpha subunit has been reported in a few plants. ASA1 gene is highly expressed, in a tissue-specific manner, whereas ASA2 is only expressed at a basal level through out the plant. The Arabidopsis genome has at least three genes encoding the AS beta subunit. Two of them are expressed. The ASB1 and ASB2 genes were shown functionally active by complementation of an E. coli mutant. Transcriptions of the ASA1 and ASB1 genes were shown coordinately regulated in response to pathogen infection.
   enzyme: α2 anthranilate synthase [Ruta graveolens], encoded by AANTSYNB; evidence: PMID 7757119. Note: A cDNA clone was isolated from the common rue and shown to encode one of the anthranilate synthase genes AS α2. This enzyme is constitutively expressed and not elicitor induced.
   enzyme: anthranilate synthase [Arabidopsis thaliana], encoded by AT2G29690; located in plastid; evidence: PMID 1392592, 7972519, 8400875. Note: This is the anthranilate synthase alpha subunit 2, ASA2. Plant anthranilate synthase, like those in microbes, appears to be composed of alpha and beta subunits. The Arabidopsis genome has at least two functional AS alpha subunit genes, ASA1 and ASA2. Recombinant ASA1 was shown to be feedback inhibited by tryptophan. No experimental data on whether ASA2 is feedback inhibited. It is noteworthy that naturally occurring feedback-insensitive AS alpha subunit has been reported in a few plants. ASA1 gene is highly expressed, in a tissue-specific manner, whereas ASA2 is only expressed at a basal level through out the plant. The Arabidopsis genome has at least three genes encoding the AS beta subunit. Two of them are expressed. The ASB1 and ASB2 genes were shown functionally active by complementation of an E. coli mutant. Transcriptions of the ASA1 and ASB1 genes were shown coordinately regulated in response to pathogen infection.
2. anthranilate + 5-phospho-α-D-ribose 1-pyrophosphate <=> N-(5-phosphoribosyl)-anthranilate + pyrophosphate (EC 2.4.2.18)
   enzyme: anthranilate phosphoribosyltransferase [Arabidopsis thaliana], encoded by AT5G17990; evidence: PMID 1848010. Note: An Arabidopsis anthranilate phosphoribosyltransferase gene was cloned by functional complementation of the E. coli trypD mutant. The gene appears to be single copy on genomic Southern.
3. N-(5-phosphoribosyl)-anthranilate => 1-(2-carboxyphenylamino)-1-deoxy-D-ribulose 5-phosphate (EC 5.3.1.24)
   enzyme: phosphoribosylanthranilate isomerase [Arabidopsis thaliana], encoded by AT1G29410; located in plastid; evidence: PMID 7773017. Note: The Arabidopsis genome has three genes encoding phosphoribosylanthranilate isomerase. Two of them, PAI1 and PAI2, were functionally proved by complementation of an E. coli trypC mutant. PAI2 and PAI2 genes are virtually identical. Both show high similarity to the third gene PAI3. All three genes contain putative plastid targeting sequences. This is the PAI3.
   enzyme: phosphoribosylanthranilate isomerase [Arabidopsis thaliana], encoded by TRP6 (AT1G07780); located in plastid; evidence: PMID 7773017. Note: The Arabidopsis genome has three genes encoding phosphoribosylanthranilate isomerase. Two of them, PAI1 and PAI2, were functionally proved by complementation of an E. coli trypC mutant. PAI2 and PAI2 genes are virtually identical. Both show high similarity to the third gene PAI3. All three genes contain putative plastid targeting sequences. This is the PAI1.
   enzyme: phosphoribosylanthranilate isomerase [Arabidopsis thaliana], encoded by AT5G05590; located in plastid; evidence: PMID 7773017. Note: The Arabidopsis genome has three genes encoding phosphoribosylanthranilate isomerase. Two of them, PAI1 and PAI2, were functionally proved by complementation of an E. coli trypC mutant. PAI2 and PAI2 genes are virtually identical. Both show high similarity to the third gene PAI3. All three genes contain putative plastid targeting sequences. This is the PAI2.
4. H+ + 1-(2-carboxyphenylamino)-1-deoxy-D-ribulose 5-phosphate => (1S,2R)-1-C-(indol-3-yl)glycerol 3-phosphate + CO2 + H2O (EC 4.1.1.48)
   enzyme: indole-3-glycerol-phosphate synthase [Arabidopsis thaliana], encoded by AT2G04400
5. (1S,2R)-1-C-(indol-3-yl)glycerol 3-phosphate <=> indole + D-glyceraldehyde 3-phosphate (EC 4.1.2.8)
   enzyme: tryptophan synthase, alpha subunit [Arabidopsis thaliana], encoded by AT3G54640
   enzyme: indole-3-glycerol phosphate lyase [Zea mays], encoded by Bx1; evidence: PMID 11556781. Note: The indole-3-glycerol phosphate lyase (BX1) encoded by the maize gene Bx1 catalyses the same reaction (cleavage of indole-3-glycerol phosphate (IGP)) as the maize indole-3-glycerol phosphate lyase (IGL) encoded by gene Igl. This protein is related in structure to the α-subunit of tryptophan synthase (TS) but does not appear to require activation by a β-subunit to cleave IGP and form free indole. Kinetic analysis of purified BX1 showed that this homomeric protein, expressed in E.coli is about 30-fold more efficient at cleaving IGP than the E.coli TS α2β2 heterotetramer.
   enzyme: Indole-3-glycerol phosphate lyase [Zea mays], encoded by Igl; evidence: PMID 15724970, 11556781. Note: The indole-3-glycerol phosphate lyase (IGL) encoded by the maize gene Igl catalyses the same reaction as the maize indole-3-glycerol phosphate lyase (BX1) encoded by gene Bx1. The production of this protein appears to be regulated by volicitin, an elicitor present in the oral secretions of insect herbivores that trigger production of volatile compounds in response to herbivore damage. The induction of Igl expression was shown to parallel emission of free indole from the whole plant, suggesting that the indole produced by the action of IGL does not lead to the production of DIMBOA but rather to the release of free indole. The homomeric protein has been purified and was shown to be 3-fold more efficient in catalyzing indole-3-glycerol cleavage than the E.coli TS α2β2 heterotetramer.
   enzyme: tryptophan synthase, alpha subunit [Arabidopsis thaliana], encoded by AT4G02610; located in chloroplast; evidence: PMID 7476868, 1840915. Note: The Arabidopsis tryptophan synthase, like all other characterized tryptophan synthases, is composed of an alpha and a beta subunit. The alpha subunit catalyzes the conversion of indole-3-glycerolphosphate to indole, and the beta subunit catalyzes the formation of tryptophan from indole and serine. At least one functional gene encoding the alpha subunit, TSA1, has been cloned by functional complementation of an E. coli mutant. On the other hand, there are two closely related genes encoding the beta subunit, TSB1 and TSB2. TSB1 is the predominantly expressed, whose mRNA accounts for 90% of the TSB transcripts. A TSB1 mutant was shown lost about 90% of tryptophan synthase beta subunit activity.
6. L-serine + indole => L-tryptophan + H2O (EC 4.2.1.122)
   enzyme: tryptophan synthase [Arabidopsis thaliana], encoded by AT5G38530; evidence: PMID 20701934. Note: TSBType2 is a tryptophan synthase, beta subunit (TSB) (type 2) enzyme that catalyzes the condensation of serine and indole to form tryptophan in vitro. Although there are several other TSB enzymes in Arabidopsis, including TSB1, they belong to the type 1 portion of the enzyme family. Land plants as far back as mosses at least, have had members of both types of TSBs present in their genomes. In most organs, TSBtype2 is transcripts are expressed at a lower level than TSB1but in dry seeds they are expressed at comparable levels. This enzyme has a remarkably low Km of 74 +/- 12 nM for indole, but it has a much higher Km of 35 mM for L-serine. No serine deaminase activity has been observed for the TSBType2 enzyme in vitro. Size exclusion chromatography indicates that this protein purifies at a weight that is consistent with it forming a homodimer, similar to other microbial type 2 TSB enzymes that have been previously characterized. Its biological role has not yet been determined, but it has a very high affinity for indole which may be involved in allowing TSBtype2 to carefully limit free indole build-up. But, to date no overall change in plant morphology or seedling root growth have been observed in tsbtype2 mutants, indicating that this gene is not essential under optimum conditions.
   enzyme: tryptophan synthase beta subunit [Arabidopsis thaliana], encoded by AT5G54810; located in plastid; evidence: PMID 7476868, 1840915. Note: The Arabidopsis tryptophan synthase, like all other characterized tryptophan synthases, is composed of an alpha and a beta subunit. The alpha subunit catalyzes the conversion of indole-3-glycerolphosphate to indole, and the beta subunit catalyzes the formation of tryptophan from indole and serine. At least one functional gene encoding the alpha subunit, TSA1, has been cloned by functional complementation of an E. coli mutant. On the other hand, there are two closely related genes encoding the beta subunit, TSB1 and TSB2. TSB1 is the predominantly expressed, whose mRNA accounts for 90% of the TSB transcripts. A TSB1 mutant was shown lost about 90% of tryptophan synthase beta subunit activity.

Genes (17): AT5G57890, AT5G05730, AANTSYNA, AT1G25220, AANTSYNB, AT2G29690, AT5G17990, AT1G29410, TRP6, AT5G05590, AT2G04400, AT3G54640, Bx1, Igl, AT4G02610, AT5G38530, AT5G54810

The pathway described above is: L-tryptophan biosynthesis

Identifier: TRPSYN-PWY
Pathway class: L-tryptophan Biosynthesis
Linked pathways: 5-phospho-α-D-ribose 1-pyrophosphate -> PRPP biosynthesis
References: PMID 7640526, 7972519, 8400875, 7890741

Summary:
Tryptophan is an essential amino acid. It is synthesized by plants and microbes. The tryptophan biosynthesis pathway in plants is essentially the same as it occurs in microbes[PMID 7640526]. The primary role of the pathway in microbes is to supply tryptophan for protein biosynthesis. In contrast, plants also use the pathway to provide precursors for the synthesis of plant hormone auxin and plant secondary metabolites including glucosinolates and alkaloids. Like its counterpart in microbes, the plant enzyme, anthranilate synthase, catalyzing the first step of the pathway is feed-back regulated by the end product tryptophan[PMID 7972519]. Interestingly, naturally occurring feedback-insensitive anthranilate synthase has been reported in a few plants[PMID 9625706, 16989878]. Expression of the Arabidopsis anthranilate synthase genes is induced by wounding and pathogen infection[PMID 8400875]. The pathway occurs in the chloroplast[PMID 7890741].
